# The Homeobox; Penetratin (Penetratin) Family (TC 8.A.39)

Transporter Classification Database family. Class 8: Accessory Factors Involved in Transport; subclass 8.A: Auxiliary transport proteins.

Calcium-activated chloride currents (CaCCs) are required for epithelial electrolyte and fluid secretion, fertilization, sensory transduction and excitability of neurons and smooth muscle. Defolliculated Xenopus oocytes express a robust CaCC formed by a heterologous group of proteins including transmembrane protein 16A (TMEM16A) and bestrophins. Penetratin, a 16-amino acid peptide, potentiates endogenous oocyte CaCCs by ~50-fold at 10 μM. CaCC potentiation was rapid and dose-dependent (EC50=3.2 μM). Penetratin-potentiated currents reversed at -18 mV and were dependent on the extracellular divalent cations present, showing positive regulation by Ca2+ and Mg2+ but effective block by Zn2+ (IC50=5.9 μM). Extracellular Cd2+, Cu2+ and Ba2+ resulted in bimodal responses: CaCC inhibition at low but potentiation at high concentrations. Intracellular BAPTA injection, which prevents activation of CaCCs, and the Cl- channel blockers niflumic acid and DIDS, significantly reduced potentiation. In contrast, the K+ channel blockers Cs+, TEA, tertiapin-Q and halothane had no effect. This pharmacological profile is consistent with penetratin potentiation of zinc-sensitive CaCCs that are activated by influx of extracellular Ca2+ (Kanjhan and Bellingham, 2011; Durzyńska et al. 2015).

Cell penetrating peptides (CPPs) are small peptides that are able to penetrate the plasma membranes of mammalian cells. Because these peptides can also carry large hydrophilic cargos such as proteins, they could potentially be used to transport biologically active drugs across cell membranes. One characteristic feature of the CPPs is that they typically have a net positive charge. Therefore, a key issue associated with the transport mechanism is the role of the transmembrane electrochemical potential in driving the peptides across the membrane. Björklund et al. 2006 reconstituted bacteriorhodopsin (bR) in large unilamellar vesicles (LUVs) with fluorescein-labeled CPP penetratin enclosed within the LUVs under conditions when the fluorescence is quenched. Illumination of the bacteriorhodopsin-containing LUVs resulted in creation of a transmembrane proton electrochemical gradient (positive on the inside). Upon generation of this gradient, an increase in fluorescence was observed, showing that the proton gradient drives the translocation of penetratin (Björklund et al. 2006).

Arginine-rich CPPs, including Tat, Penetratin and oligoarginine peptides, are short peptides that can be efficiently internalized into cells and have been widely used as carriers for intracellular delivery of bioactive molecules (Takeuchi and Futaki 2016). CPPs can transport into the cell a wide variety of biologically active conjugates (or cargoes), and are, therefore, promising in the treatment and in the diagnosis of several types of cancer (Vale et al. 2020). Some notable examples are TAT and Penetratin, capable of penetrating the central nervous system (CNS) (Vale et al. 2020). Cationic and amphipathic CPPs, transactivator of transcription (TAT), and penetratin may be the best among all the identified penetration enhancers for drug delivery to the fundus oculi via topical eye drop instillation (Thareja et al. 2021).

CPPs colocalized with lysosomes and macropinosomes (Zhu et al., 2022; PMID 35128758). Chlorpromazine, wortmannin, cytochalasin D, and the ATPase inhibitor oligomycin had dose-dependent endocytosis-inhibitory effects on CC12. Oligomycin had the most significant inhibitory effect on CC12 uptake; CC12 was co-located with the lysosome, but not with the macropinosome. Penetratin, cytochalasin D and oligomycin had obvious inhibitory effects with oligomycin having the most significant inhibitory effect on penetratin uptake; the co-localization of penetratin with the lysosome was higher than that with the macropinosome. Cation-independent CC12 and cationic penetratin may be internalized into cells primarily through caveolae and clathrin-mediated endocytosis, typically dependent on ATP. The transport of penetratin could be partly achieved through a direct transmembrane pathway, as the positive charge of penetratin interacts with the negative charge of the cell membrane, and partly through the endocytic pathway (Zhu et al., 2022; PMID 35128758).